# NADH-ubiquinone oxidoreductase chain 1 (gene MT-ND1, UniProt P03887, BMDBP00263)

Organism: Bos taurus
Type: enzyme
EC: 7.1.1.2
General function: Energy production and conversion
Specific function: Core subunit of the mitochondrial membrane respiratory chain NADH dehydrogenase (Complex I) that is believed to belong to the minimal assembly required for catalysis. Complex I functions in the transfer of electrons from NADH to the respiratory chain. The immediate electron acceptor for the enzyme is believed to be ubiquinone.

## Associated metabolites
NAD; Ubiquinol; QH2; NADH; Ubiquinone; Ubiquinol-6